# dicC-ydfXW

Organism: Escherichia coli K-12 MG1655
Source: RegulonDB 14.5
Location: 1647174-1647850, reverse strand
Promoter sequences: the transcription start is the capital letter

Genes in order:
1. dicC (b1569): Qin prophage; putative DNA-binding transcriptional regulator DicC
2. ydfX (b1568): Qin prophage; protein YdfX
3. ydfW (b1567): Qin prophage; protein YdfW

Transcription units:
- dicC, ydfX, ydfW, from promoter dicCp (sigma70), start -26 from dicC, sequence catagttagctaatgctaaatcgtattgactatgtttttgttaacatctatcttgttagtTatgactaacaataaaggtgt; repressed by DicA. Weak evidence.
